Pathway figure: Major enriched metabolic pathway
Paper: Metabolomics reveals citric acid secretion in mechanically–stimulated osteocytes is inhibited by high glucose. Alma Villaseñor, et al. Sci Rep. 2019;9:2295. PMC6381120, F5

Caption: Major enriched metabolic pathway. Solid lines represent a direct reaction whereas spotted lines represent an indirect reaction.
